One subsystem of Published model iRS1563, a genome-scale metabolic model of Zea mays: 4 reactions and 7 genes.
The model file names no subsystems; reactions are grouped by the subsystem or pathway that their identifiers have in BiGG, VMH, KEGG or MetaCyc, so a group may be only a fragment of its pathway.

- UDP-N-acetyl-D-glucosamine + 1-Phosphatidyl-D-myo-inositol => UDP + Glycan (G00143_c) in the cytoplasm. R05916_c, encoded by LOC100191862 or LOC100273781.
- Palmitoyl-CoA + Glycan (G00144_c) <=> CoA + Glycan (G00145_c) in the cytoplasm. R05918_c, encoded by LOC100191975.
- Dolichyl phosphate D-mannose + Glycan (G00145_c) => Dolichyl phosphate + Glycan (G00146_c) in the cytoplasm. R05919_c, encoded by LOC103636651 or LOC100170239 or LOC100170239 or LOC100170239 or LOC100170239.
- Dolichyl phosphate D-mannose + Glycan (G00148_c) => Dolichyl phosphate + Glycan (G00149_c) in the cytoplasm. R05922_c, encoded by LOC100382402 or LOC100285510.

Subsystem: Glycosylphosphatidylinositol (GPI)-anchor biosynthesis